# Ras homolog gene family, member A
KEGG ortholog K04513
Symbol: RHOA

[Pathways]
MAPK signaling pathway - yeast (map04011)
Ras signaling pathway (map04014)
Rap1 signaling pathway (map04015)
cGMP-PKG signaling pathway (map04022)
cAMP signaling pathway (map04024)
Chemokine signaling pathway (map04062)
Sphingolipid signaling pathway (map04071)
Phospholipase D signaling pathway (map04072)
Hormone signaling (map04081)
Endocytosis (map04144)
mTOR signaling pathway (map04150)
Vascular smooth muscle contraction (map04270)
Wnt signaling pathway (map04310)
TGF-beta signaling pathway (map04350)
Axon guidance (map04360)
Axon regeneration (map04361)
Focal adhesion (map04510)
IgSF CAM signaling (map04517)
Cadherin signaling (map04519)
Adherens junction (map04520)
Tight junction (map04530)
Platelet activation (map04611)
NOD-like receptor signaling pathway (map04621)
C-type lectin receptor signaling pathway (map04625)
T cell receptor signaling pathway (map04660)
Leukocyte transendothelial migration (map04670)
Neurotrophin signaling pathway (map04722)
Regulation of actin cytoskeleton (map04810)
Oxytocin signaling pathway (map04921)
Parathyroid hormone synthesis, secretion and action (map04928)
Pancreatic secretion (map04972)
Bacterial invasion of epithelial cells (map05100)
Pathogenic Escherichia coli infection (map05130)
Shigellosis (map05131)
Salmonella infection (map05132)
Pertussis (map05133)
Yersinia infection (map05135)
Tuberculosis (map05152)
Human cytomegalovirus infection (map05163)
Pathways in cancer (map05200)
Viral carcinogenesis (map05203)
Proteoglycans in cancer (map05205)
MicroRNAs in cancer (map05206)
Colorectal cancer (map05210)
Lipid and atherosclerosis (map05417)
Fluid shear stress and atherosclerosis (map05418)

[Diseases]
Ectodermal dysplasia (H02456)

[Functional classification]
KEGG Orthology (KO) > Brite Hierarchies > Protein families: genetic information processing > Membrane trafficking
KEGG Orthology (KO) > Brite Hierarchies > Protein families: signaling and cellular processes > Exosome
KEGG Orthology (KO) > Brite Hierarchies > Protein families: signaling and cellular processes > GTP-binding proteins
Membrane trafficking > Endocytosis > Lipid raft mediated endocytosis > RhoA-dependent endocytosis
Exosome > Exosomal proteins > Exosomal proteins of haemopoietic cells  (B-cell, T-cell, DC-cell, reticulocyte, and mast cell)
Exosome > Exosomal proteins > Exosomal proteins of other body fluids (saliva and urine)
Exosome > Exosomal proteins > Exosomal proteins of colorectal cancer cells
Exosome > Exosomal proteins > Exosomal proteins of bladder cancer cells
GTP-binding proteins > Small (monomeric) G-proteins > Rho Family > RhoA/B/C [OT]

[Genes in model organisms]
Homo sapiens (human): RHOA
Mus musculus (house mouse): Rhoa, 4930544G11Rik
Drosophila melanogaster (fruit fly): Rho1
Caenorhabditis elegans (nematode): rho-1
Saccharomyces cerevisiae (budding yeast): RHO1
Rattus norvegicus (rat): Rhoa, Rhoal1
Danio rerio (zebrafish): rhoab, rhoca, rhoaa, rhoac, rhocb, zgc:153713
Schizosaccharomyces pombe (fission yeast): rho1, rho5

[Cross-references]
COG: COG1100

[References]
Stirling L et al. Dual roles for RHOA/RHO-kinase in the regulated trafficking of a voltage-sensitive potassium channel. Mol Biol Cell 20:2991-3002 (2009) doi:10.1091/mbc.E08-10-1074
Yamochi W et al. Growth site localization of Rho1 small GTP-binding protein and its involvement in bud formation in Saccharomyces cerevisiae. J Cell Biol 125:1077-93 (1994) PMID:8195291
Moscow JA et al. Utilization of multiple polyadenylation signals in the human RHOA protooncogene. Gene 144:229-36 (1994) PMID:8039707
